Mechanisms behind low levels of hepcidin in liver disease
Low hepcidin in liver fibrosis and cirrhosis; a tale of progressive disorder and a case for a new biochemical marker. Driton Vela. Mol Med. 2018;24:5. PMC6016890, F3

Mechanisms behind low levels of hepcidin in liver disease. BMPR, bone morphogenetic protein receptor; C/EBP alpha, CCAAT enhancer binding protein alpha; HAMP, hepcidin antimicrobial peptide; HCV, hepatitis C virus; HFE, hemochromatosis protein; HH, hemochromatosis; HJV, hemojuvelin; IL-6, interleukin 6; InR, insulin receptor; STAT3, signal transducer and activator of transcription 3; TFR2, transferrin receptor 2; TLR4, toll-like receptor 4. Different pathogenic factors are responsible for low values of hepcidin. In HH mechanisms behind low levels of hepcidin are already known and they include defective signalling though HJV, HFE, TFR2 or through direct inhibition of HAMP gene. Alcohol inhibits hepcidin expression through its actions on C/EBP, but also indirectly through TLR4 pathway. It is believed that TLR4 mediates this action of alcohol through nonparenchymal liver cells, but the paracrine signal responsible for this effect is unknown. HCV also suppresses hepcidin expression through oxidative stress, which inhibits C/EBP and STAT3 actions on HAMP. Cholestasis, on the other hand, suppresses hepcidin expression by inhibiting IL-6/STAT3 pathway. In AILD mechanisms behind low levels of hepcidin are unknown. In hepatic insulin resistance defective insulin signaling is linked with defective hepcidin expression, partially through STAT3 pathway

Text mining of the figure suggests these Homo sapiens genes: HAMP, HFE, TFR2
